FLR1 (SGD:S000000212)
GO-CAM causal activity model. Organism: Saccharomyces cerevisiae S288C.

Annotated activities:
- FLR1 has fluconazole transmembrane transporter activity [PMID 9235926]
- FLR1 acts in xenobiotic detoxification by transmembrane export across the plasma membrane [PMID 10572257]
Other statements:
- FLR1 (active in plasma membrane) [PMID 41700724]
- FLR1 (active in prospore membrane (existence overlaps ascospore-type prospore membrane formation)) [PMID 41700724]
- FLR1 (existence overlaps ascospore-type prospore membrane formation) [PMID 41700724]
- FLR1 (located in cell periphery) [PMID 26928762]
- FLR1 (located in cytoplasm) [PMID 22842922]
- FLR1 (located in nucleus) [PMID 22842922]
- FLR1 (located in plasma membrane) [PMID 10903515]